# BRD4 complex

Organism: Homo sapiens

## Subunits
Bromodomain-containing protein 4 (BRD4, UniProt O60885). Chromatin reader protein that recognizes and binds acetylated histones and plays a key role in transmission of epigenetic memory across cell divisions and transcription regulation. Remains associated with acetylated chromatin throughout the entire cell cycle and provides epigenetic memory for postmitotic G1 gene transcription by preserving acetylated chromatin status and maintaining high-order chromatin structure. During interphase, plays a key role in regulating the transcription of signal-inducible genes by associating with the P-TEFb complex and recruiting it to promoters: BRD4 is required to form the transcriptionally active P-TEFb complex by displacing negative regulators such as HEXIM1 and 7SKsnRNA complex from P-TEFb, thereby transforming it into an active form that can then phosphorylate the C-terminal domain (CTD) of RNA polymerase II. Promotes phosphorylation of 'Ser-2' of the C-terminal domain (CTD) of RNA polymerase II. According to a report, directly acts as an atypical protein kinase and mediates phosphorylation of 'Ser-2' of the C-terminal domain (CTD) of RNA polymerase II; these data however need additional evidences in vivo (PubMed:22509028). In addition to acetylated histones, also recognizes and binds acetylated RELA, leading to further recruitment of the P-TEFb complex and subsequent activation of NF-kappa-B. Also acts as a regulator of p53/TP53-mediated transcription: following phosphorylation by CK2, recruited to p53/TP53 specific target promoters.
Cyclin-T1 (CCNT1, UniProt O60563). Regulatory subunit of the cyclin-dependent kinase pair (CDK9/cyclin-T1) complex, also called positive transcription elongation factor B (P-TEFb), which is proposed to facilitate the transition from abortive to productive elongation by phosphorylating the CTD (carboxy-terminal domain) of the large subunit of RNA polymerase II (RNA Pol II). In case of HIV or SIV infections, binds to the transactivation domain of the viral nuclear transcriptional activator, Tat, thereby increasing Tat's affinity for the transactivating response RNA element (TAR RNA). Serves as an essential cofactor for Tat, by promoting RNA Pol II activation, allowing transcription of viral genes.
Cell division protein kinase 9 (CDK9, UniProt P50750), EC 2.7.11.22; 2.7.11.23. Member of the cyclin-dependent kinase pair (CDK9/cyclin- T) complex, also called positive transcription elongation factor b (P-TEFb), which facilitates the transition from abortive to production elongation by phosphorylating the CTD (C-terminal domain) of the large subunit of RNA polymerase II (RNAP II), SUPT5H and RDBP. The CDK9/cyclin-K complex has also a kinase activity toward CTD of RNAP II and can substitute for P-TEFb in vitro
Mediator of RNA polymerase II transcription subunit 1 (MED1, UniProt Q15648). Component of the Mediator complex, a coactivator involved in the regulated transcription of nearly all RNA polymerase II-dependent genes. Mediator functions as a bridge to convey information from gene-specific regulatory proteins to the basal RNA polymerase II transcription machinery. Mediator is recruited to promoters by direct interactions with regulatory proteins and serves as a scaffold for the assembly of a functional preinitiation complex with RNA polymerase II and the general transcription factors.
Mediator of RNA polymerase II transcription subunit 12 (MED12, UniProt Q93074). Component of the Mediator complex, a coactivator involved in the regulated transcription of nearly all RNA polymerase II-dependent genes. Mediator functions as a bridge to convey information from gene-specific regulatory proteins to the basal RNA polymerase II transcription machinery. Mediator is recruited to promoters by direct interactions with regulatory proteins and serves as a scaffold for the assembly of a functional preinitiation complex with RNA polymerase II and the general transcription factors. This subunit may specifically regulate transcription of targets of the Wnt signaling pathway and SHH signaling pathway.
Mediator of RNA polymerase II transcription subunit 14 (MED14, UniProt O60244). Component of the Mediator complex, a coactivator involved in the regulated transcription of nearly all RNA polymerase II-dependent genes. Mediator functions as a bridge to convey information from gene-specific regulatory proteins to the basal RNA polymerase II transcription machinery. Mediator is recruited to promoters by direct interactions with regulatory proteins and serves as a scaffold for the assembly of a functional preinitiation complex with RNA polymerase II and the general transcription factors.
Mediator of RNA polymerase II transcription subunit 17 (MED17, UniProt Q9NVC6). Component of the Mediator complex, a coactivator involved in the regulated transcription of nearly all RNA polymerase II-dependent genes. Mediator functions as a bridge to convey information from gene-specific regulatory proteins to the basal RNA polymerase II transcription machinery. Mediator is recruited to promoters by direct interactions with regulatory proteins and serves as a scaffold for the assembly of a functional preinitiation complex with RNA polymerase II and the general transcription factors.
Mediator of RNA polymerase II transcription subunit 24 (MED24, UniProt O75448). Component of the Mediator complex, a coactivator involved in the regulated transcription of nearly all RNA polymerase II-dependent genes. Mediator functions as a bridge to convey information from gene-specific regulatory proteins to the basal RNA polymerase II transcription machinery. Mediator is recruited to promoters by direct interactions with regulatory proteins and serves as a scaffold for the assembly of a functional preinitiation complex with RNA polymerase II and the general transcription factors.